Reaction: UDP + 4-N-(N-Acetyl-D-glucosaminyl)-protein = UDP-N-acetyl-alpha-D-glucosamine + Protein
Not balanced or not checked.
Compounds:
- UDP (MNXM1102128; chebi:58223), C9H11N2O12P2, charge -3, SMILES O=C1C=CN([C@@H]2O[C@H](COP(=O)([O-])OP(=O)([O-])[O-])[C@@H](O)[C@H]2O)C(=O)N1
- 4-N-(N-Acetyl-D-glucosaminyl)-protein (MNXM730896; keggC:C04375), C13H20N4O8*2, charge 0, SMILES [*]NC(=O)[C@H](CC(=O)N[C@@H]1O[C@H](CO)[C@@H](O)[C@H](O)[C@H]1NC(C)=O)NC([*])=O
- UDP-N-acetyl-alpha-D-glucosamine (MNXM1104529; chebi:57705), C17H25N3O17P2, charge -2, SMILES CC(=O)N[C@H]1[C@@H](OP(=O)([O-])OP(=O)([O-])OC[C@H]2O[C@@H](N3C=CC(=O)NC3=O)[C@H](O)[C@@H]2O)O[C@H](CO)[C@@H](O)[C@@H]1O
- Protein (MNXM733324; seedM:cpd11463)

The same reaction in each source database:
- ModelSEED: UDP-N-acetylglucosamine + Protein = UDP + 4-N-(N-Acetyl-D-glucosaminyl)-protein

Names: UDP-N-acetyl-D-glucosamine:protein; beta-N-acetyl-D-glucosaminyltransferase; protein N-acetylglucosaminyltransferase
EC numbers: 2.4.1.94 (protein N-acetylglucosaminyltransferase)
Source identifiers: ModelSEED rxn05837
MetaNetX MNXR151534
